Reaction: 1-Acyl-sn-glycero-3-phosphoethanolamine (MNXM1107785) + Acyl-CoA (MNXM729259) = phosphatidylethanolamine (MNXM115) + CoA (MNXM727276)
Not balanced or not checked.
Compounds:
- 1-Acyl-sn-glycero-3-phosphoethanolamine (MNXM1107785; keggC:C04438), C6H13NO7P*, charge 0, SMILES [*]C(=O)OC[C@@H](O)COP(=O)(O)OCCN
- Acyl-CoA (MNXM729259; keggC:C00040), C22H35N7O17P3S*, charge 0, SMILES [*]C(=O)SCCNC(=O)CCNC(=O)[C@H](O)C(C)(C)COP(=O)(O)OP(=O)(O)OC[C@H]1O[C@@H](N2C=NC3=C2N=CN=C3N)[C@H](O)[C@@H]1OP(=O)(O)O
- phosphatidylethanolamine (MNXM115; chebi:16038), C7H12NO8P*2, charge 0, SMILES [*]C(=O)OCC(COP(=O)(O)OCCN)OC([*])=O
- CoA (MNXM727276; chebi:57287), C21H32N7O16P3S, charge -4, SMILES CC(C)(COP(=O)([O-])OP(=O)([O-])OC[C@H]1O[C@@H](N2C=NC3=C2N=CN=C3N)[C@H](O)[C@@H]1OP(=O)([O-])[O-])[C@@H](O)C(=O)NCCC(=O)NCCS

The same reaction in each source database:
- KEGG: Phosphatidylethanolamine + CoA <=> 1-Acyl-sn-glycero-3-phosphoethanolamine + Acyl-CoA

Names: acyl-CoA:1-acyl-sn-glycero-3-phosphoethanolamine O-acyltransferase; 1-acylglycerophosphocholine O-acyltransferase
EC numbers: 2.3.1.23 (1-acylglycerophosphocholine O-acyltransferase)
Source identifiers: KEGG R04480
MetaNetX MNXR148759
